Reaction: UDPglucuronate + 2,6-Dihydroxyanthraquinone <-> UDP + 2,6-Dihydroxyanthraquinone beta-D-glucuronide (SABIO-RK)

Homo sapiens: glucuronosyltransferase (EC 2.4.1.17), UGT1A9 (O60656). Source: Differential and special properties of the major human UGT1-encoded gastrointestinal UDP-glucuronosyltransferases enhance potential to control chemical uptake (PMID 14557274).
  - 2,6-Dihydroxyanthraquinone + UDPglucuronate => UDP + 2,6-Dihydroxyanthraquinone beta-D-glucuronide; tissue intestinal mucosa; rate law Michaelis-Menten; recombinant; pH 7.6, 37 °C; Vmax 1.528e-09 mol s^-1 g^-1, Km(2,6-Dihydroxyanthraquinone) 1e-05 M, concentration(2,6-Dihydroxyanthraquinone) 0 to 0.0002 M, concentration(UDPglucuronate) 0.00141 M
Homo sapiens: glucuronosyltransferase (EC 2.4.1.17), UGT1A1 (P22309). Source: Differential and special properties of the major human UGT1-encoded gastrointestinal UDP-glucuronosyltransferases enhance potential to control chemical uptake (PMID 14557274).
  - UDPglucuronate + 2,6-Dihydroxyanthraquinone => 2,6-Dihydroxyanthraquinone beta-D-glucuronide + UDP; tissue intestinal mucosa; rate law Michaelis-Menten; recombinant; pH 6.4, 37 °C; concentration(UDPglucuronate) 0.00141 M, Vmax 4.611e-09 mol s^-1 g^-1, concentration(2,6-Dihydroxyanthraquinone) 0 to 0.0002 M, Km(2,6-Dihydroxyanthraquinone) 1e-05 M
  - UDPglucuronate + 2,6-Dihydroxyanthraquinone => UDP + 2,6-Dihydroxyanthraquinone beta-D-glucuronide; tissue intestinal mucosa; rate law Michaelis-Menten; recombinant; pH 7.6, 37 °C; Vmax 2.306e-09 mol s^-1 g^-1, concentration(UDPglucuronate) 0.00141 M, Km(2,6-Dihydroxyanthraquinone) 1e-05 M, concentration(2,6-Dihydroxyanthraquinone) 0 to 0.0002 M